tetrahydrofolate biosynthesis I (MetaCyc pathway; reactions matched in BKMS-react)

- dihydrofolate synthase (EC 6.3.2.12) [Saccharomyces cerevisiae S288C FOL3; Escherichia coli K-12 folC; Arabidopsis thaliana DHFS; Bacillus subtilis subsp. subtilis str. 168 folC]; tetrahydrofolate synthase (EC 6.3.2.17) [Homo sapiens FPGS; Mus musculus Fpgs; Saccharomyces cerevisiae S288C RMA1, MET7; Escherichia coli K-12 folC; Arabidopsis thaliana FPGS1, FPGS2, FPGS3; Bacillus subtilis subsp. subtilis str. 168 folC]: ATP + 7,8-dihydropteroate + L-glutamate = ADP + phosphate + 7,8-dihydropteroylglutamate
   note: natural substrates
   ids: KEGG R02237; MetaCyc DIHYDROFOLATESYNTH-RXN; BRENDA BR104
- dihydrofolate reductase (EC 1.5.1.3) [Homo sapiens DHFR2, DHFR; Mus musculus Dhfr; Saccharomyces cerevisiae S288C DFR1; Escherichia coli K-12 folA, folM; Arabidopsis thaliana THY-1, THY-2; Bacillus subtilis subsp. subtilis str. 168 dfrA]; pteridine reductase (EC 1.5.1.33); 6,7-dihydropteridine reductase (EC 1.5.1.34) [Homo sapiens QDPR; Mus musculus Qdpr; Escherichia coli K-12 nfsB]; methylenetetrahydrofolate dehydrogenase (NADP+) (EC 1.5.1.5) [Homo sapiens MTHFD1, MTHFD2L; Mus musculus Mthfd1, Mthfd2l; Saccharomyces cerevisiae S288C ADE3, MIS1; Escherichia coli K-12 folD; Arabidopsis thaliana FOLD1, FOLD2, FOLD3, FOLD4; Bacillus subtilis subsp. subtilis str. 168 folD]; dihydromonapterin reductase (EC 1.5.1.50) [Escherichia coli K-12 folM]; methylenetetrahydrofolate reductase (NADPH) (EC 1.5.1.53) [Homo sapiens MTHFR; Mus musculus Mthfr; Saccharomyces cerevisiae S288C MET13]: 5,6,7,8-tetrahydrofolate + NADP+ = 7,8-dihydrofolate + NADPH + H+
   note: NADH (see R00936); natural substrates
   ids: KEGG R00939; MetaCyc DIHYDROFOLATEREDUCT-RXN,RXN-19329; SABIO-RK 100; BRENDA BR36900
- dihydropteroate synthase (EC 2.5.1.15) [Saccharomyces cerevisiae S288C FOL1; Escherichia coli K-12 folP; Arabidopsis thaliana CytHPPK/DHPS, MitHPPK/DHPS; Bacillus subtilis subsp. subtilis str. 168 sul]: (7,8-dihydropterin-6-yl)methyl diphosphate + 4-aminobenzoate = diphosphate + 7,8-dihydropteroate
   note: natural substrates
   ids: KEGG R03067; MetaCyc H2PTEROATESYNTH-RXN; SABIO-RK 2910; BRENDA BR47663
Gene names in square brackets are Swiss-Prot proteins with that EC number.